L-threonine biosynthesis in Yersinia pestis bv. Antiqua (strain Nepal516)

Class: Amino-acid biosynthesis

Sub-pathway: L-threonine from L-aspartate
Step 4 of 5: Homoserine kinase, gene thrB (YPN_0332), UniProt Q1CMW6, EC 2.7.1.39
  L-homoserine + ATP = O-phospho-L-homoserine + ADP + H(+) [RHEA:13985]
  Location: Cytoplasm
  Function: Catalyzes the ATP-dependent phosphorylation of L-homoserine to L-homoserine phosphate.
  Evidence for the pathway: by sequence model
